Acute Intermittent Porphyria
Source: PathBank, through Pathway Commons. Organism: Homo sapiens.
Pathway Commons derived these pairs by rule from the database's reactions. Any PMIDs belong to those reactions, and may not test the pair.

Binary relations derived from the pathway's reactions:
ALAD catalyses a step that precedes the step catalysed by HMBS [PMID 457661, 2875434, 6769048, 7354069, 7354072, 10706561 and 4 more].
ALAS1 catalyses a step that precedes the step catalysed by ALAD [PMID 457661, 2095458, 11032836].
BLVRA catalyses a step that precedes the step catalysed by UGT2B11.
FECH catalyses a step that precedes the step catalysed by CPOX, FLVCR2.
FTMT catalyses a step that precedes the step catalysed by CPOX, FECH.
HMBS catalyses a step that precedes the step catalysed by UROS [PMID 2875434, 3174619, 3805019, 6769048, 7354069, 7592565 and 2 more].
HMOX1 catalyses a step that precedes the step catalysed by BLVRA [PMID 7656592, 7929092, 8117274, 8424666, 8631357, 9380736 and 7 more].
UGT2B11 catalyses a step that precedes the step catalysed by GUSB.
UROS catalyses a step that precedes the step catalysed by UROD [PMID 3015909, 3174619, 3805019, 6822570, 7592565, 8644733 and 3 more].
succinyl-CoA is consumed under control of ALAS1.
glycine is consumed under control of ALAS1 [PMID 2263504].
protoporphyrin is consumed under control of FECH.
protoporphyrinogen is consumed under control of PPOX.
Each of uroporphyrinogen III, uroporphyrinogen I is consumed under control of UROD.
coproporphyrinogen III is consumed under control of CPOX [PMID 19339664].
preuroporphyrinogen is consumed under control of UROS.
Each of bilirubin IXalpha, UDP-alpha-D-glucuronic acid is consumed under control of UGT2B11.
biliverdin is consumed under control of BLVRA.
porphobilinogen is consumed under control of HMBS.
2-trans,6-trans-farnesyl diphosphate is consumed under control of COX10.
hydrogen donor is consumed under control of HMOX1.
5-aminolevulinic acid is consumed under control of ALAD [PMID 8687997, 30025905].
ferroheme b is consumed under control of COX10; HMOX1 [PMID 16356137].
dihydrogen is consumed under control of CPOX.
bis(beta-glucosyluronic acid)bilirubin is consumed under control of GUSB.
heme o is consumed under control of COX15.
iron(2+) is consumed under control of FECH [PMID 3327432, 8276824, 11175906].
iron(3+) is consumed under control of FTMT [PMID 2154449, 9162052, 9722559, 16405854].
succinyl-CoA is used to produce 5-aminolevulinic acid.
glycine is used to produce 5-aminolevulinic acid [PMID 2263504].
protoporphyrin is used to produce dihydrogen, ferroheme b.
protoporphyrinogen is used to produce hydrogen peroxide, protoporphyrin.
uroporphyrinogen III is used to produce coproporphyrinogen III, uroporphyrin III.
coproporphyrinogen III is used to produce coproporphyrin III, protoporphyrinogen.
preuroporphyrinogen is used to produce uroporphyrinogen I, uroporphyrinogen III.
Each of bilirubin IXalpha, UDP-alpha-D-glucuronic acid is used to produce UDP, bis(beta-glucosyluronic acid)bilirubin.
biliverdin is used to produce bilirubin IXalpha.
porphobilinogen is used to produce ammonia, preuroporphyrinogen.
2-trans,6-trans-farnesyl diphosphate is used to produce heme o.
hydrogen donor is used to produce biliverdin, carbon monoxide, hydrogen acceptor, iron(2+).
5-aminolevulinic acid is used to produce porphobilinogen.
ferroheme b is used to produce biliverdin, heme o, hydrogen acceptor; carbon monoxide, iron(2+) [PMID 16356137].
dihydrogen is used to produce protoporphyrinogen.
bis(beta-glucosyluronic acid)bilirubin is used to produce Urobilinogen, alcohol.
heme o is used to produce ferroheme a.
coproporphyrinogen I is used to produce coproporphyrin I [PMID 11281297].
uroporphyrinogen I is used to produce uroporphyrin I; coproporphyrinogen I [PMID 17360334].
iron(2+) is used to produce ferroheme b [PMID 7983009]; dihydrogen.
iron(3+) is used to produce dihydrogen; iron(2+) [PMID 2154449, 9162052, 9722559, 11230685, 12755454, 16227996 and 6 more].
ALAD controls production of porphobilinogen.
ALAS1 controls production of 5-aminolevulinic acid [PMID 2263504].
BLVRA controls production of bilirubin IXalpha.
COX10 controls production of heme o.
COX15 controls production of ferroheme a [PMID 12474143].
CPOX controls production of protoporphyrinogen [PMID 11248690, 19339664].
FECH controls production of dihydrogen, ferroheme b.
FTMT controls production of dihydrogen; iron(2+) [PMID 2154449, 9162052, 9722559, 16405854].
GUSB controls production of Urobilinogen, alcohol.
HMBS controls production of ammonia, preuroporphyrinogen.
HMOX1 controls production of biliverdin, hydrogen acceptor; carbon monoxide [PMID 9380736, 10467099, 11880364, 12783778, 15582353, 16356137 and 4 more]; iron(2+) [PMID 9380736, 10467099, 16356137, 19556236].
PPOX controls production of protoporphyrin; hydrogen peroxide [PMID 8771201, 23467411].
UGT2B11 controls production of UDP [PMID 8687483, 16258079]; bis(beta-glucosyluronic acid)bilirubin.
UROD controls production of coproporphyrinogen I, coproporphyrinogen III.
UROS controls production of uroporphyrinogen III.
succinyl-CoA reacts with glycine.
protoporphyrin reacts with iron(2+).
coproporphyrinogen III reacts with dihydrogen.
bilirubin IXalpha reacts with UDP-alpha-D-glucuronic acid.
Each of 2-trans,6-trans-farnesyl diphosphate, hydrogen donor reacts with ferroheme b.
FLVCR2 controls transport of the chemical ferroheme b.

Genes (16): ALAD, ALAS1, BLVRA, COX10, COX15, CPOX, FECH, FLVCR2, FTMT, GUSB, HMBS, HMOX1, PPOX, UGT2B11, UROD, UROS
Small molecules (34): 2-trans,6-trans-farnesyl diphosphate; 5-aminolevulinic acid; UDP; UDP-alpha-D-glucuronic acid; Urobilinogen; alcohol; ammonia; bilirubin IXalpha; biliverdin; bis(beta-glucosyluronic acid)bilirubin; carbon monoxide; coproporphyrin I; coproporphyrin III; coproporphyrinogen I; coproporphyrinogen III; dihydrogen; ferroheme a; ferroheme b; glycine; heme o; hydrogen acceptor; hydrogen donor; hydrogen peroxide; iron(2+); iron(3+); porphobilinogen; preuroporphyrinogen; protoporphyrin; protoporphyrinogen; succinyl-CoA; uroporphyrin I; uroporphyrin III; uroporphyrinogen I; uroporphyrinogen III